# tRNA(Phe)
Type: small molecule
Organism: Homo sapiens
Identifier: CHEBI:29184

Targets:
tRNA(Phe) (small molecule) up-regulates the quantity of Phe-tRNA(Phe) (small molecule) as its precursor. PMID 20223217